Reaction: lipoxin B4 [side 1] = lipoxin B4 [side 2]
Mass and charge balanced. Transport between compartments.
Compounds:
- lipoxin B4 (MNXM727336; chebi:67031), C20H31O5, charge -1, SMILES CCCCC[C@H](O)[C@H](O)/C=C/C=C/C=C\C=C\[C@@H](O)CCCC(=O)[O-]

The same reaction in each source database:
- BiGG: Lipoxin B4(1-) [model boundary] = Lipoxin B4(1-) [extracellular]

Names: Exchange of Lipoxin B4

Source identifiers: BiGG EX_C06315_e
MetaNetX MNXR156428
